YNCN0017W (SGD:S000006674)
GO-CAM causal activity model. Organism: Saccharomyces cerevisiae S288C.

Annotated activities:
- YNCN0017W acts in translational elongation [curator inference: PMID 9023104]
- YNCN0017W has triplet codon-amino acid adaptor activity [match to sequence model: PMID 9023104]
Other statements:
- YNCN0017W (located in cytosol) [curator inference: PMID 9023104]